4-isopropylphenol
Danio rerio, Comparative Toxicogenomics Database, MeSH C028690

4-isopropylphenol binds to protein:
- esrrgb (PMID 27486708)
